Candidate Homo sapiens genes, from OCR of the figure and alias matching: ADH1A, ADH7, ADHFE1, ADH4, ADH6, ADH1B, ADH5, ADH1C

Caption: Metabolic pathway for alcohols via the enzyme ADH
Paper: Should I stay or should I go?. Constance LeBlanc, et al. Can Fam Physician. 2009 Jan;55(1):46-49. PMC2628838, Figure 1
Pathway figure: Metabolic pathway for alcohols via the enzyme ADH
